Automatic matches of the figure's words to Homo sapiens gene names (unchecked): PPAT, AIR, WNK3, FH, ATIC, PAICS, PURA, PURB, ADSL, GMPS, GLA

Caption: DNPNB pathway. Representation of the sequential conversion of PRPP into AMP and GMP via the de novo biosynthetic pathway of purine nucleotides. The steps are labeled with specific colors and numbered, with a corresponding list of enzymes involved in each step provided for both bacteria and vertebrates (see Table 1). In vertebrates, six enzymes are responsible for converting PRPP to IMP, which is then further processed into GMP or AMP by several additional reactions. Prokaryotes, on the other hand, require fourteen enzymes to catalyze the chemical steps. The structure of each E. coli enzyme is illustrated. Resolved structures of E. coli enzymes have the following PDB accession numbers: 1ECB (PurF), 1GSO (PurD), 1CDE (PurN), 1KJ8 (PurT); 1CLI (PurM), 1D7A (PurE), 1B6S (PurK), 2GQS (PurC), 1PTR (PurB), 1GPM (GuaA), 1ADE (PurA). For other E. coli enzymes to which no structure was resolved, the ortholog structures are shown with the following PDB accession numbers and percentage of sequence identities: 6JTA (Salmonella typhimurium PurL, 94% identity), 4A1O (Mycobacterium tuberculosis PurH, 43% identity), and 4DQW (Pseudomonas aeruginosa IMPDH, 66% identity)
Paper: A journey into the regulatory secrets of the de novo purine nucleotide biosynthesis. Nour Ayoub, et al. Front Pharmacol. 2024;15(NA). PMC10912719, F2
Pathway figure: DNPNB pathway
